# PDE8B
Organism: Homo sapiens
Identifier: O95263
Protein name: High affinity cAMP-specific and IBMX-insensitive 3',5'-cyclic phosphodiesterase 8B

Regulation collected from pathway and interaction resources:
1. FOXP3 (Forkhead box protein P3) regulates transcription of PDE8B [HTRIdb; PMID 20554955]

Intercellular roles and location: intracellular, receptor